A KEGG ortholog group

[Diseases]
- Polycystic kidney disease (H00542)

[Functional classification]
- KEGG Orthology (KO) > Brite Hierarchies > Protein families: genetic information processing > Chromosome and associated proteins
- KEGG Orthology (KO) > Brite Hierarchies > Protein families: signaling and cellular processes > Cilium and associated proteins
- Chromosome and associated proteins > Eukaryotic type > Centrosome formation proteins > Spindle formation proteins
- Cilium and associated proteins > Primary cilia and associated proteins > Other primary cilia associated proteins

Name of this ortholog: fibrocystin
KEGG ortholog K19865
Symbol: PKHD1

[Genes in model organisms]
- Homo sapiens (human): PKHD1
- Mus musculus (house mouse): Pkhd1
- Rattus norvegicus (rat): Pkhd1

[References]
- Zhang J et al. Polycystic kidney disease protein fibrocystin localizes to the mitotic spindle and regulates spindle bipolarity. Hum Mol Genet 19:3306-19 (2010) PMID:20554582
